Organism: Parabacteroides distasonis (strain ATCC 8503 / DSM 20701 / CIP 104284 / JCM 5825 / NCTC 11152)

Member: Fructose-1,6-bisphosphatase class 3, gene fbp (BDI_3671), UniProt A6LI52, EC 3.1.3.11
  beta-D-fructose 1,6-bisphosphate + H2O = beta-D-fructose 6-phosphate + phosphate [RHEA:11064]
  Cofactors: Mn(2+)
  Evidence for the pathway: by sequence model
Member: Phosphoenolpyruvate carboxykinase (ATP), gene pckA (BDI_2805), UniProt A6LFQ4, EC 4.1.1.49
  oxaloacetate + ATP = phosphoenolpyruvate + ADP + CO2 [RHEA:18617]
  Cofactors: Mn(2+)
  Location: Cytoplasm
  Function: Involved in the gluconeogenesis. Catalyzes the conversion of oxaloacetate (OAA) to phosphoenolpyruvate (PEP) through direct phosphoryl transfer between the nucleoside triphosphate and OAA.
  Evidence for the pathway: by sequence model
Member: Glucose-6-phosphate isomerase, gene pgi (BDI_0148), UniProt A6L8C4, EC 5.3.1.9
  alpha-D-glucose 6-phosphate = beta-D-fructose 6-phosphate [RHEA:11816]
  Location: Cytoplasm
  Evidence for the pathway: by sequence model
Member: Triosephosphate isomerase, gene tpiA (BDI_2695), UniProt A6LFF0, EC 5.3.1.1
  D-glyceraldehyde 3-phosphate = dihydroxyacetone phosphate [RHEA:18585]
  Location: Cytoplasm
  Function: Involved in the gluconeogenesis. Catalyzes stereospecifically the conversion of dihydroxyacetone phosphate (DHAP) to D-glyceraldehyde-3-phosphate (G3P).
  Evidence for the pathway: by sequence model

Pathway: gluconeogenesis (carbohydrate biosynthesis) in Parabacteroides distasonis (strain ATCC 8503 / DSM 20701 / CIP 104284 / JCM 5825 / NCTC 11152).
